Caption: A continuation of , showing rankings for pathways 41 to 52 by RetroBioCat using a maximum of 4 steps and either the default scoring weights, or default weights but with the weight for number of steps with literature precedent set to zero, are shown. Pathways are marked as identified even where RetroBioCat suggests additional steps. * indicates pathways where the data from the relevant paper has not been added to the database of literature precedent reactions in RetroBioCat. TA: transaminase, IRED: imine reductase, PAL: phenylalanine ammonia lyase, DC: decarboxylase, AmDH: amine dehydrogenase, TPL: tyrosine phenol lyase, AAD: amino acid deaminase, TAM: tyrosine aminomutase, TDL: thiamine-dependent lyase, ADH: alcohol dehydrogenase, AlOx: alcohol oxidase, EH: epoxide hydrolase, CAR: carboxylic acid reductase, ATP: Adenosine triphosphate, NADP: Nicotinamide adenine dinucleotide phosphate.
Paper: RetroBioCat as a computer-aided synthesis planning tool for biocatalytic reactions and cascades. William Finnigan, et al. Nat Catal. ;4(2):98-104. PMC7116764, F5
Pathway figure: Rankings for pathways 41 to 52 of the test-set for Pathway explorer
